PRKG2: innate immunity interactions
Curated in InnateDB. Organism: Homo sapiens.

- PRKG2 phosphorylates MYLK (phosphorylation reaction; PRKG2 as enzyme, MYLK as enzyme target). protein kinase assay, PMID 6547441